Drug: Sometripor (USAN/INN)
KEGG drug D05888

Properties
- Formula: C979H1527N265O287S8
- Exact mass: 21844.0805
- Mol weight: 21857.74
- Type: Peptide
- Sequence: Met Phe Pro Ala Met Pro Leu Ser Ser Leu Phe Ala Asn Ala Val Leu Arg Ala Gln His Leu His Gln Leu Ala Ala Asp Thr Tyr Lys Glu Phe Glu Arg Ala Tyr Ile Pro Glu Gly Gln Arg Tyr Ser Ile Gln Asn Ala Gln Ala Ala Phe Cys Phe Ser Glu Thr Ile Pro Ala Pro Thr Gly Lys Asp Glu Ala Gln Gln Arg Ser Asp Val Glu Leu Leu Arg Phe Ser Leu Leu Leu Ile Gln Ser Trp Leu Gly Pro Val Gln Phe Leu Ser Arg Val Phe Thr Asn Ser Leu Val Phe Gly Thr Ser Asp Arg Val Tyr Glu Lys Leu Lys Asp Leu Glu Glu Gly Ile Gln Ala Leu Met Arg Glu Leu Glu Asp Gly Ser Pro Arg Ala Gly Gln Ile Leu Lys Gln Thr Tyr Asp Lys Phe Asp Thr Asn Leu Arg Ser Asp Asp Ala Leu Leu Lys Asn Tyr Gly Leu Leu Ser Cys Phe Lys Lys Asp Leu His Lys Ala Glu Thr Tyr Leu Arg Val Met Lys Cys Arg Arg Phe Val Glu Ser Ser Cys Ala Phe (Disulfide bridge: 53-164, 181-189)

Efficacy
- Growth stimulant (veterinary)

Comment
- porcine growth hormone derivative

Cross-references
- CAS: 102733-72-2
- PubChem: 47207549
